Left side:
- myricetin [myricetin(1−)]: CHEBI:58395; formula C15H9O8, charge -1; SMILES O=c1c([O-])c(-c2cc(O)c(O)c(O)c2)oc2cc(O)cc(O)c12
- UDP-beta-L-rhamnose [UDP-β-L-rhamnose(2−)]: CHEBI:83836; formula C15H22N2O16P2, charge -2; SMILES C[C@@H]1O[C@H](OP(=O)([O-])OP(=O)([O-])OC[C@H]2O[C@@H](n3ccc(=O)[nH]c3=O)[C@H](O)[C@@H]2O)[C@H](O)[C@H](O)[C@H]1O
Right side:
- myricetin 3-O-alpha-L-rhamnoside [myricitrin(1−)]: CHEBI:144432; formula C21H19O12, charge -1; SMILES C[C@@H]1O[C@@H](Oc2c(-c3cc(O)c(O)c(O)c3)oc3cc([O-])cc(O)c3c2=O)[C@H](O)[C@H](O)[C@H]1O
- UDP [UDP(3−)]: CHEBI:58223; formula C9H11N2O12P2, charge -3; SMILES O=c1ccn([C@@H]2O[C@H](COP(=O)([O-])OP(=O)([O-])[O-])[C@@H](O)[C@H]2O)c(=O)[nH]1
- H(+) [hydron]: CHEBI:15378; formula H, charge 1; SMILES [H+]
Reaction SMILES (left to right): O=C1C([O-])=C(C2=CC(O)=C(O)C(O)=C2)OC2=C1C(O)=CC(O)=C2.C[C@@H]1O[C@H](OP(=O)([O-])OP(=O)([O-])OC[C@H]2O[C@@H](N3C=CC(=O)NC3=O)[C@H](O)[C@@H]2O)[C@H](O)[C@H](O)[C@H]1O>>C[C@@H]1O[C@@H](OC2=C(C3=CC(O)=C(O)C(O)=C3)OC3=C(C2=O)C(O)=CC([O-])=C3)[C@H](O)[C@H](O)[C@H]1O.O=C1C=CN([C@@H]2O[C@H](COP(=O)([O-])OP(=O)([O-])[O-])[C@@H](O)[C@H]2O)C(=O)N1.[H+]
Status: approved, chemically balanced.

Enzymes curated in Swiss-Prot (1 proteins, 1 organisms):
- Crocosmia x crocosmiiflora (Montbretia) (Crocosmia aurea x Crocosmia pottsii): UGT77B2, Myricetin 3-O-rhamnosyltransferase UGT77B2 (A0A2Z5CVA1; physiological direction left-to-right; experimental; PMID:29967287, PMID:31004005)

Literature: PMID:29967287

These participants make up RHEA:61144: myricetin + UDP-beta-L-rhamnose = myricetin 3-O-alpha-L-rhamnoside + UDP + H(+)
